Target: EIF2AK3
Organism: Homo sapiens
Identifier: Q9NZJ5
Protein name: Eukaryotic translation initiation factor 2-alpha kinase 3

Regulation collected from pathway and interaction resources:
HSPA5 (Endoplasmic reticulum chaperone BiP) inhibits EIF2AK3 [BioGRID, HINT, HPRD, KEGG, KEGG-MEDICUS, REACH, SIGNOR, SPIKE; PMID 11907036, 28534368, 37482689, 27238082, 33573353, 31226023, 18624755, 17145710]
EIF2AK3 (Eukaryotic translation initiation factor 2-alpha kinase 3) activates EIF2AK3 [HINT, Kinexus, SIGNOR, iPTMnet; PMID 11907036, 25925385, 27917829, 17998206]
DNAJC3 (DnaJ homolog subfamily C member 3) inhibits EIF2AK3 [HPRD, SIGNOR; PMID 12446838, 25329545]
JAK1 (Tyrosine-protein kinase JAK1) activates EIF2AK3 [PhosphoSite, REACH, SIGNOR, Sparser; PMID 25113558, 28545479]
PTPN1 (Tyrosine-protein phosphatase non-receptor type 1) inhibits EIF2AK3 [REACH, SIGNOR; PMID 22509299, 22169477]
IKBKB (Inhibitor of nuclear factor kappa-B kinase subunit beta) acts on EIF2AK3 [HPRD, PhosphoPoint; PMID 10848580]
PDIA6 (Protein disulfide-isomerase A6) inhibits EIF2AK3 [SIGNOR; PMID 26487694]
RHEB (GTP-binding protein Rheb) inhibits EIF2AK3 [SIGNOR; PMID 25660019]
SOD1 (Superoxide dismutase [Cu-Zn]) activates EIF2AK3 [SIGNOR; PMID 18519638]
Signalling regulators without a cited paper, each acts on EIF2AK3: AKT1, AKT2 [iPTMnet]
Signalling regulators without a cited paper, each inhibits EIF2AK3: PSEN1 [KEGG]
AR (Androgen receptor) regulates transcription of EIF2AK3 [HTRIdb; PMID 20610535]
FOXP3 (Forkhead box protein P3) regulates transcription of EIF2AK3 [HTRIdb; PMID 20554955]
TP73 (Tumor protein p73) regulates transcription of EIF2AK3 [HTRIdb; PMID 21245298]
Transcription factors without a cited paper, each regulates transcription of EIF2AK3: STAT1 [KEGG, PAZAR, DoRothEA confidence A]
Phosphorylation at Tyr585 by JAK1 [PhosphoSite, REACH, SIGNOR, Sparser; PMID 28545479, 25113558]
Phosphorylation at Tyr619 by EIF2AK3 [RLIMS-P, SIGNOR; PMID 17998206, 22509299, 23095523]; JAK1 [PhosphoSite, SIGNOR; PMID 25113558]

Intercellular roles and location: intracellular, receptor, transmembrane, transmembrane predicted
SIGNOR pathways: COVID-19 Causal Network; SARS-CoV ER STRESS
NetPath pathways: Interleukin-1 (IL-1)